MNXR187193: reaction in the MetaNetX namespace

Reaction: 3-oxochola-1,4-dien-22-oyl-CoA + 2 H(+) + 2 Reduced-ferredoxins + O2 = 9alpha-hydroxy-3-oxochola-1,4-dien-22-oyl-CoA + 2 Oxidized-ferredoxins + H2O
Mass and charge balanced.

The same reaction in each source database:
- ModelSEED rxn46980: O2 + 2 H+ + 1,4-BNC-CoA + 2 Reduced-ferredoxins = H2O + 9alpha-hydroxy-1,4-BNC-CoA + 2 Oxidized-ferredoxins
